Cfh PMID:19299737
Organism: Mus musculus, Homo sapiens
Type: Gene Ontology causal activity model
Gene products: Adgre5, CFH, Cd14, Cd24a, Cd44, Cd55, Cd59a, Cfh, Itgb2, Lrp1, Pecam1, Spn, Thbd

Activities:
1. activity of Cfh [PMID 19299737]
   is causally upstream of or within response to cytokine [PMID 19299737]

2. activity of CFH [PMID 19299737]
   is causally upstream of or within inflammatory response [PMID 19299737]

3. activity of CFH [PMID 19299737]
   is causally upstream of or within central nervous system myelination [PMID 19299737]

4. activity of CFH [PMID 19299737]
   is causally upstream of or within complement activation, alternative pathway [PMID 19299737]
Other statements:
- Adgre5 (active in external side of plasma membrane) [PMID 19299737]
- Cd14 (active in external side of plasma membrane) [PMID 19299737]
- Cd24a (active in external side of plasma membrane) [PMID 19299737]
- Cd44 (active in external side of plasma membrane) [PMID 19299737]
- Cd55 (active in external side of plasma membrane) [PMID 19299737]
- Cd59a (active in external side of plasma membrane) [PMID 19299737]
- Cfh (active in axon) [PMID 19299737]
- Cfh (active in external side of plasma membrane) [PMID 19299737]
- Cfh (active in neuronal cell body) [PMID 19299737]
- Itgb2 (active in external side of plasma membrane) [PMID 19299737]
- Lrp1 (active in external side of plasma membrane) [PMID 19299737]
- Pecam1 (active in external side of plasma membrane) [PMID 19299737]
- Spn (active in external side of plasma membrane) [PMID 19299737]
- Thbd (active in external side of plasma membrane) [PMID 19299737]